Curated chemical-gene interactions, Comparative Toxicogenomics Database (part 8 of 8)
Organism: Mus musculus

- [ponatinib results in increased reactive oxygen species metabolic process] which results in increased abundance of the compound, in Liver, Cell Line, Transformed (PMID 39134127)
- PPARG protein affects the reaction [NFATC4 protein affects the reaction [[Ethanol affects reactive oxygen species metabolic process] which results in increased abundance of the compound]], in Liver (PMID 34192554)
- PRDX3 protein affects the reaction [[Formaldehyde affects reactive oxygen species metabolic process] which results in increased abundance of the compound], in Bone Marrow, Cells, Cultured (PMID 37584494)
- PRDX6 protein inhibits the reaction [[Glutamic Acid affects reactive oxygen species metabolic process] which results in increased abundance of the compound], in Hippocampus, Cell Line, Transformed (PMID 26447207)
- PRKCD protein affects the reaction [[Dextromethorphan affects reactive oxygen species metabolic process] which results in increased abundance of the compound], in Prefrontal Cortex (PMID 34740715)
- PRKN protein affects the reaction [[Aflatoxin B1 affects reactive oxygen species metabolic process] which results in increased abundance of the compound], in Kidney (PMID 35304092)
- propargylglycine promotes the reaction [[[Cadmium Chloride results in increased abundance of Cadmium] which results in increased reactive oxygen species metabolic process] which results in increased abundance of the compound], in Myoblasts, Cell Line, Transformed (PMID 31048218)
- pterostilbene inhibits the reaction [[sodium arsenite affects reactive oxygen species metabolic process] which results in increased abundance of the compound], in Epidermal Cells, Cell Line, Intracellular Space (PMID 31139082)
- pyrazolanthrone affects the reaction [[triethylene glycol dimethacrylate affects reactive oxygen species metabolic process] which affects the abundance of the compound], in Odontoblasts, Cell Line, Mitochondria (PMID 33684387)
- pyrazole promotes the reaction [[triptolide results in increased reactive oxygen species metabolic process] which results in increased abundance of the compound], in Liver (PMID 34758665)
- pyrrolidine dithiocarbamic acid inhibits the reaction [[[Folic Acid co-treated with Sodium Bicarbonate] affects reactive oxygen species metabolic process] which results in increased abundance of the compound], in Kidney (PMID 25559736)
- Quercetin inhibits the reaction [[erastin affects reactive oxygen species metabolic process] which results in increased abundance of the compound], in Hippocampus, Neurons, Cell Line, Transformed, Intracellular Space (PMID 36584933)
- Quercetin inhibits the reaction [[Ethylnitrosourea affects reactive oxygen species metabolic process] which results in increased abundance of the compound], in Femur, Bone Marrow (PMID 32902906)
- Quercetin inhibits the reaction [[RSL3 compound affects reactive oxygen species metabolic process] which results in increased abundance of the compound], in Hippocampus, Neurons, Cell Line, Transformed, Intracellular Space (PMID 36584933)
- [Radon affects reactive oxygen species metabolic process] which results in increased abundance of the compound, in Lung (PMID 33107683)
- [raubasine results in increased reactive oxygen species metabolic process] which results in increased abundance of the compound, in Liver, Cell Line, Tumor (PMID 38064316)
- the compound inhibits the reaction [[Valproic Acid affects reactive oxygen species metabolic process] which results in increased abundance of the compound], in Liver (PMID 33007364)
- Resveratrol inhibits the reaction [[Acrolein affects reactive oxygen species metabolic process] which results in increased abundance of the compound], in Insulin-Secreting Cells, Cell Line (PMID 34813903)
- Resveratrol inhibits the reaction [[Cadmium results in increased reactive oxygen species metabolic process] which results in increased abundance of the compound], in Kidney Tubules, Cell Line, Transformed, Mitochondria (PMID 28286268)
- Resveratrol inhibits the reaction [[erastin affects reactive oxygen species metabolic process] which results in increased abundance of the compound], in Hippocampus, Neurons, Cell Line, Transformed, Intracellular Space (PMID 36584933)
- Resveratrol inhibits the reaction [[RSL3 compound affects reactive oxygen species metabolic process] which results in increased abundance of the compound], in Hippocampus, Neurons, Cell Line, Transformed, Intracellular Space (PMID 36584933)
- [RFFL protein affects reactive oxygen species metabolic process] which affects the abundance of the compound, in Embryo, Mammalian, Stem Cells, Cells, Cultured (PMID 25250048)
- Rimonabant inhibits the reaction [[Lipopolysaccharides affects reactive oxygen species metabolic process] which results in increased abundance of the compound], in Microglia, Cell Line (PMID 31121907)
- [ripretinib affects reactive oxygen species metabolic process] which results in increased abundance of the compound, in Muscle Fibers, Skeletal, Cell Line, Mitochondria (PMID 36933644)
- RNF31 protein affects the reaction [[[Lipopolysaccharides co-treated with Galactose] affects reactive oxygen species metabolic process] which results in increased abundance of the compound], in Liver (PMID 34416243)
- Rosiglitazone inhibits the reaction [[Acrolein affects reactive oxygen species metabolic process] which results in increased abundance of the compound], in Insulin-Secreting Cells, Cell Line (PMID 34813903)
- rostafuroxin inhibits the reaction [[Dextromethorphan affects reactive oxygen species metabolic process] which results in increased abundance of the compound], in Prefrontal Cortex (PMID 34740715)
- rottlerin inhibits the reaction [[Dextromethorphan affects reactive oxygen species metabolic process] which results in increased abundance of the compound], in Prefrontal Cortex (PMID 34740715)
- [RSL3 compound affects reactive oxygen species metabolic process] which results in increased abundance of the compound, in Hippocampus, Neurons, Cell Line, Transformed, Intracellular Space (PMID 36584933)
- Ru 360 inhibits the reaction [[[Adenosine Triphosphate co-treated with [sodium arsenite results in increased abundance of arsenite]] affects reactive oxygen species metabolic process] which results in increased abundance of the compound], in Myoblasts, Cell Line, Mitochondria (PMID 34453993)
- Ru 360 inhibits the reaction [[mono-(2-ethylhexyl)phthalate affects reactive oxygen species metabolic process] which results in increased abundance of the compound], in Leydig Cells, Cell Line, Intracellular Space (PMID 39307383)
- Ru 360 inhibits the reaction [[mono-(2-ethylhexyl)phthalate affects reactive oxygen species metabolic process] which results in increased abundance of the compound], in Sertoli Cells, Cell Line, Intracellular Space (PMID 39307383)
- Ru 360 inhibits the reaction [[[sodium arsenite results in increased abundance of arsenite] which affects reactive oxygen species metabolic process] which results in increased abundance of the compound], in Muscle Fibers, Skeletal, Cell Line, Intracellular Space (PMID 34453993)
- Ru 360 inhibits the reaction [[[sodium arsenite results in increased abundance of arsenite] which affects reactive oxygen species metabolic process] which results in increased abundance of the compound], in Muscle Fibers, Skeletal, Cell Line, Mitochondria (PMID 34453993)
- Rutin inhibits the reaction [[Cisplatin affects reactive oxygen species metabolic process] which results in increased abundance of the compound], in Ovarian Follicle (PMID 33031932)
- Ryanodine inhibits the reaction [[arsenite affects reactive oxygen species metabolic process] which results in increased abundance of the compound], in Myoblasts, Mitochondria (PMID 35964836)
- Ryanodine inhibits the reaction [[[arsenite co-treated with Caffeine] affects reactive oxygen species metabolic process] which results in increased abundance of the compound], in Myoblasts, Mitochondria (PMID 35964836)
- Ryanodine inhibits the reaction [[[sodium arsenite results in increased abundance of arsenite] which affects reactive oxygen species metabolic process] which results in increased abundance of the compound], in Muscle Fibers, Skeletal, Cell Line, Intracellular Space (PMID 34453993)
- Ryanodine inhibits the reaction [[[sodium arsenite results in increased abundance of arsenite] which affects reactive oxygen species metabolic process] which results in increased abundance of the compound], in Muscle Fibers, Skeletal, Cell Line, Mitochondria (PMID 34453993)
- S-allylcysteine inhibits the reaction [[[Lipopolysaccharides co-treated with Galactosamine] affects reactive oxygen species metabolic process] which results in increased abundance of the compound], in Liver (PMID 32453893)
- salvianolic acid A inhibits the reaction [[Fatty Acids, Nonesterified results in increased reactive oxygen species metabolic process] which results in increased abundance of the compound], in Hepatocytes, Cell Line, Transformed, Mitochondria (PMID 39047806)
- salvianolic acid A inhibits the reaction [[[sodium arsenite results in increased abundance of Arsenic] which results in increased reactive oxygen species metabolic process] which results in increased abundance of the compound], in Kidney (PMID 37879473)
- sarpogrelate inhibits the reaction [[Cisplatin affects reactive oxygen species metabolic process] which results in increased abundance of the compound], in Kidney (PMID 34560070)
- SB 216763 inhibits the reaction [SGMS2 protein promotes the reaction [[Oxygen deficiency results in increased reactive oxygen species metabolic process] which results in increased abundance of the compound]], in Myocytes, Cardiac, Cells, Cultured (PMID 33111559)
- Selenium inhibits the reaction [[Cadmium results in increased reactive oxygen species metabolic process] which results in increased abundance of the compound], in Leydig Cells, Cell Line, Transformed (PMID 32058163)
- selenomethylselenocysteine inhibits the reaction [[mono-(2-ethylhexyl)phthalate results in increased reactive oxygen species metabolic process] which results in increased abundance of the compound], in Sertoli Cells, Cell Line, Transformed (PMID 39360521)
- [Sevoflurane results in increased reactive oxygen species metabolic process] which results in increased abundance of the compound, in Hippocampus, Neurons, Cell Line, Transformed (PMID 39182851)
- [[SFTPD protein affects the susceptibility to Ozone] which affects reactive oxygen species metabolic process] which affects the abundance of the compound, in Lung (PMID 36376488)
- SGMS2 protein promotes the reaction [[Oxygen deficiency results in increased reactive oxygen species metabolic process] which results in increased abundance of the compound], in Myocytes, Cardiac, Cells, Cultured (PMID 33111559)
- [Silicon affects reactive oxygen species metabolic process] which results in increased abundance of the compound, in Lung (PMID 34252510)
- [Silicon Dioxide affects reactive oxygen species metabolic process] which results in increased abundance of the compound, in Pulmonary Alveoli, Macrophages, Cell Line (PMID 34170461)
- [Silicon Dioxide affects reactive oxygen species metabolic process] which results in increased abundance of the compound, in Pulmonary Alveoli, Macrophages (PMID 34170461)
- [Silicon Dioxide affects reactive oxygen species metabolic process] which results in increased abundance of the compound, in Pulmonary Alveoli, Macrophages, Cells, Cultured (PMID 34170461)
- [Silicon Dioxide affects reactive oxygen species metabolic process] which results in increased abundance of the compound, in RAW 264.7 Cells, Macrophages (PMID 37075931)
- [Silicon Dioxide affects reactive oxygen species metabolic process] which results in increased abundance of the compound, in Cerebellum, Astrocytes, Cell Line (PMID 39362619)
- [sinapinic acid analog affects reactive oxygen species metabolic process] which results in decreased abundance of the compound, in Leydig Cells, Cell Line (PMID 36279966)
- Sirolimus affects the reaction [[triethylene glycol dimethacrylate affects reactive oxygen species metabolic process] which affects the abundance of the compound], in Odontoblasts, Cell Line, Mitochondria (PMID 33684387)
- Sirolimus inhibits the reaction [[Alpha-Amanitin affects reactive oxygen species metabolic process] which results in increased abundance of the compound], in Liver, Cell Line, Tumor, Intracellular Space (PMID 35175747)
- Sirolimus inhibits the reaction [OTUD7B protein inhibits the reaction [[Doxorubicin affects reactive oxygen species metabolic process] which results in increased abundance of the compound]], in Myocytes, Cardiac (PMID 36639017)
- SIRT3 protein affects the reaction [Resveratrol inhibits the reaction [[Cadmium results in increased reactive oxygen species metabolic process] which results in increased abundance of the compound]], in Kidney Tubules, Cell Line, Transformed, Mitochondria (PMID 28286268)
- SMARCA4A protein inhibits the reaction [[Glucose affects reactive oxygen species metabolic process] which results in increased abundance of the compound], in Podocytes, Cell Line, Transformed, Intracellular Space (PMID 33270355)
- [sodium arsenite affects reactive oxygen species metabolic process] which results in increased abundance of the compound, in Epidermal Cells, Cell Line, Intracellular Space (PMID 31139082)
- [sodium arsenite affects reactive oxygen species metabolic process] which results in increased abundance of the compound, in Leydig Cells, Cell Line (PMID 30207182)
- [sodium arsenite affects reactive oxygen species metabolic process] which results in increased abundance of the compound, in Sertoli Cells, Cell Line (PMID 30207182)
- [sodium arsenite affects reactive oxygen species metabolic process] which results in increased abundance of the compound, in Leydig Cells, Cell Line, Tumor, Intracellular Space (PMID 36000705)
- [[sodium arsenite results in increased abundance of Arsenic] which affects reactive oxygen species metabolic process] which results in increased abundance of the compound, in Lymphocytes, Intracellular Space (PMID 31350662)
- [[sodium arsenite results in increased abundance of Arsenic] which affects reactive oxygen species metabolic process] which results in increased abundance of the compound, in Brain, Microglia (PMID 35351628, 35777461)
- [[sodium arsenite results in increased abundance of Arsenic] which results in increased reactive oxygen species metabolic process] which results in increased abundance of the compound, in Kidney (PMID 37879473)
- [[sodium arsenite results in increased abundance of arsenite] which affects reactive oxygen species metabolic process] which results in decreased abundance of the compound, in Muscle Fibers, Skeletal, Cell Line, Mitochondria (PMID 34453993)
- [[sodium arsenite results in increased abundance of arsenite] which affects reactive oxygen species metabolic process] which results in increased abundance of the compound, in Muscle Fibers, Skeletal, Cell Line, Intracellular Space (PMID 34453993)
- [[sodium arsenite results in increased abundance of arsenite] which affects reactive oxygen species metabolic process] which results in increased abundance of the compound, in Muscle Fibers, Skeletal, Cell Line, Mitochondria (PMID 34453993)
- [sodium arsenite results in increased reactive oxygen species metabolic process] which results in increased abundance of the compound, in Pancreas (PMID 39675543)
- sodium bisulfide inhibits the reaction [[[Cadmium Chloride results in increased abundance of Cadmium] which results in increased reactive oxygen species metabolic process] which results in increased abundance of the compound], in Myoblasts, Cell Line, Transformed (PMID 31048218)
- [[sodium chromate(VI) results in increased abundance of chromium hexavalent ion] which affects reactive oxygen species metabolic process] which results in increased abundance of the compound, in Spermatogonia, Cell Line, Intracellular Space (PMID 35643323)
- [[Sodium Fluoride results in increased abundance of Fluorides] which affects reactive oxygen species metabolic process] which results in increased abundance of the compound, in Brain, Mitochondria (PMID 34780879)
- Sodium Selenite inhibits the reaction [[Matrines affects reactive oxygen species metabolic process] which results in increased abundance of the compound], in Fetus, Hepatocytes, Cell Line, Intracellular Space (PMID 37716422)
- ST2825 inhibits the reaction [[Paraquat affects reactive oxygen species metabolic process] which results in increased abundance of the compound], in Jejunum (PMID 34811946)
- [[Streptozocin co-treated with Dietary Fats] affects reactive oxygen species metabolic process] which results in increased abundance of the compound, in Kidney (PMID 39265716)
- [[Streptozocin co-treated with sodium arsenite] results in increased reactive oxygen species metabolic process] which results in increased abundance of the compound, in Pancreas (PMID 39675543)
- [Streptozocin results in increased reactive oxygen species metabolic process] which results in increased abundance of the compound, in Pancreas (PMID 39675543)
- sulforaphane inhibits the reaction [[Cadmium results in increased reactive oxygen species metabolic process] which results in increased abundance of the compound], in Testis, Cell Line, Transformed (PMID 30717178)
- [sulforaphane results in increased reactive oxygen species metabolic process] which results in increased abundance of the compound, in Testis, Cell Line, Transformed (PMID 30717178)
- [Sunitinib results in increased reactive oxygen species metabolic process] which results in increased abundance of the compound, in Hepatocytes, Cell Line, Transformed (PMID 39613054)
- [T-2 Toxin affects reactive oxygen species metabolic process] which results in increased abundance of the compound, in Kidney (PMID 33508416)
- [[tectorigenin co-treated with 1-Naphthylisothiocyanate] affects reactive oxygen species metabolic process] which results in decreased abundance of the compound, in Liver (PMID 37348807)
- [Telbivudine affects reactive oxygen species metabolic process] which results in increased abundance of the compound, in Myoblasts, Cell Line, Mitochondria (PMID 37659625)
- tempol inhibits the reaction [[lipopolysaccharide, E coli O55-B5 results in increased reactive oxygen species metabolic process] which results in increased abundance of the compound], in Lung (PMID 38454815)
- [tert-Butylhydroperoxide results in increased reactive oxygen species metabolic process] which results in increased abundance of the compound, in RAW 264.7 Cells (PMID 38053484)
- TERT protein inhibits the reaction [[[Streptozocin co-treated with Dietary Fats] affects reactive oxygen species metabolic process] which results in increased abundance of the compound], in Kidney (PMID 39265716)
- tetramethylpyrazine inhibits the reaction [[Paraquat affects reactive oxygen species metabolic process] which results in increased abundance of the compound], in Lung (PMID 30744607)
- tetrathiomolybdate inhibits the reaction [[cupric chloride results in increased abundance of Copper] promotes the reaction [[[lead acetate results in increased abundance of Lead] which results in increased reactive oxygen species metabolic process] which results in increased abundance of the compound]], in Neurons, Cell Line, Transformed (PMID 40010429)
- tetrathiomolybdate inhibits the reaction [[lead acetate results in increased abundance of Lead] promotes the reaction [[[cupric chloride results in increased abundance of Copper] which results in increased reactive oxygen species metabolic process] which results in increased abundance of the compound]], in Neurons, Cell Line, Transformed (PMID 40010429)
- [Thiamethoxam affects reactive oxygen species metabolic process] which results in increased abundance of the compound, in Oocytes (PMID 33533595)
- Thioctic Acid inhibits the reaction [[cyanoginosin LR affects reactive oxygen species metabolic process] which results in increased abundance of the compound], in Liver (PMID 32061150)
- Thioctic Acid inhibits the reaction [[Silicon affects reactive oxygen species metabolic process] which results in increased abundance of the compound], in Lung (PMID 34252510)
- [TIAM1 protein affects reactive oxygen species metabolic process] which affects the abundance of the compound, in Embryo, Mammalian, Stem Cells, Cells, Cultured (PMID 25250048)
- TIGAR protein affects the reaction [[1-Methyl-4-phenyl-1,2,3,6-tetrahydropyridine affects reactive oxygen species metabolic process] which results in increased abundance of the compound], in Mesencephalon (PMID 33359019)
- TIGAR protein inhibits the reaction [[1-Methyl-4-phenyl-1,2,3,6-tetrahydropyridine affects reactive oxygen species metabolic process] which results in increased abundance of the compound], in Mesencephalon (PMID 33359019)
- [TNFSF11 protein affects reactive oxygen species metabolic process] which results in increased abundance of the compound, in Bone Marrow Cells, Osteoclasts, Cells, Cultured, Intracellular Space (PMID 35307913)
- traxoprodil mesylate inhibits the reaction [[Dextromethorphan affects reactive oxygen species metabolic process] which results in increased abundance of the compound], in Prefrontal Cortex (PMID 34740715)
- [tri-(2-chloroisopropyl)phosphate affects reactive oxygen species metabolic process] which results in increased abundance of the compound, in Leydig Cells, Cell Line, Tumor, Intracellular Space (PMID 36115506)
- [tributyltin affects reactive oxygen species metabolic process] which results in increased abundance of the compound, in Pancreas, Cell Line, Tumor (PMID 36613676)
- [Triclosan affects reactive oxygen species metabolic process] which results in increased abundance of the compound, in Sertoli Cells, Cell Line, Transformed (PMID 39002938)
- [triethylene glycol dimethacrylate affects reactive oxygen species metabolic process] which affects the abundance of the compound, in Odontoblasts, Cell Line, Mitochondria (PMID 33684387)
- [triethylene glycol dimethacrylate affects reactive oxygen species metabolic process] which results in increased abundance of the compound, in Dental Papilla, Cell Line, Mitochondria (PMID 33689844)
- trigonelline affects the reaction [[INS2 protein affects reactive oxygen species metabolic process] which affects the abundance of the compound], in Kidney (PMID 29211853)
- trilobatin inhibits the reaction [[Isoflurane affects reactive oxygen species metabolic process] which results in increased abundance of the compound], in Hippocampus, Neurons, Cell Line, Transformed, Intracellular Space (PMID 32663520)
- [trimethyltin hydroxide affects reactive oxygen species metabolic process] which results in decreased abundance of the compound, in RAW 264.7 Cells, Mitochondria (PMID 33929904)
- [triphenyl phosphate affects reactive oxygen species metabolic process] which results in increased abundance of the compound, in Spermatocytes, Cell Line, Intracellular Space (PMID 37149271)
- [triptolide results in increased reactive oxygen species metabolic process] which results in increased abundance of the compound, in Liver (PMID 34758665)
- [triptolide results in increased reactive oxygen species metabolic process] which results in increased abundance of the compound, in Granulosa Cells, Cell Line (PMID 38735593)
- [triptolide results in increased reactive oxygen species metabolic process] which results in increased abundance of the compound, in Ovary (PMID 38735593)
- [tris(1,3-dichloro-2-propyl)phosphate affects reactive oxygen species metabolic process] which results in increased abundance of the compound, in Leydig Cells, Cell Line, Tumor, Intracellular Space (PMID 36115506)
- vadimezan affects the reaction [P2RX1 protein affects the reaction [[Acetaminophen affects reactive oxygen species metabolic process] which results in increased abundance of the compound]], in Hepatocytes, Mitochondria (PMID 37046119)
- [Valproic Acid affects reactive oxygen species metabolic process] which results in increased abundance of the compound, in Liver (PMID 33007364)
- [Valsartan affects reactive oxygen species metabolic process] which results in increased abundance of the compound, in Colon, Cell Line, Tumor (PMID 35235860)
- Valsartan promotes the reaction [[Fluorouracil affects reactive oxygen species metabolic process] which results in increased abundance of the compound], in Colon, Cell Line, Tumor (PMID 35235860)
- [[Vehicle Emissions results in increased abundance of Particulate Matter] which results in increased reactive oxygen species metabolic process] which results in increased abundance of the compound, in Myocytes, Cardiac, Cell Line, Intracellular Space (PMID 36246901)
- [[Vehicle Emissions results in increased abundance of Particulate Matter] which results in increased reactive oxygen species metabolic process] which results in increased abundance of the compound, in Testis, Epithelial Cells, Cell Line, Transformed, Intracellular Space (PMID 38768936)
- Vitamin E inhibits the reaction [[phenanthrene affects reactive oxygen species metabolic process] which results in increased abundance of the compound], in Brain (PMID 34453960)
- [Vitamin K 3 affects reactive oxygen species metabolic process] which results in increased abundance of the compound, in Pancreas, Cell Line, Tumor (PMID 36613676)
- XDH protein inhibits the reaction [bergenin inhibits the reaction [[triptolide results in increased reactive oxygen species metabolic process] which results in increased abundance of the compound]], in Granulosa Cells, Cell Line (PMID 38735593)
- [Zearalenone affects reactive oxygen species metabolic process] which results in increased abundance of the compound, in Plasma (PMID 38159578)
- ZFP91 protein promotes the reaction [[[benzyloxycarbonylvalyl-alanyl-aspartyl fluoromethyl ketone co-treated with TNF protein] affects reactive oxygen species metabolic process] which results in increased abundance of the compound], in Fibroblasts, Cell Line (PMID 34942311)
- [Lead results in increased abundance of the compound] which affects regulation of myeloid leukocyte differentiation, in Bone Marrow, Granulocyte-Macrophage Progenitor Cells (PMID 28973681)
- [Acetylcysteine results in decreased abundance of the compound] which results in decreased response to lipopolysaccharide, in RAW 264.7 Cells (PMID 35833596)
- [TLR4 protein affects the abundance of the compound] which affects toll-like receptor 4 signaling pathway, in Macrophages, Cell Line (PMID 24447977)

Compound: Reactive Oxygen Species (MeSH D017382)
